Type: protein
Organism: Homo sapiens

Curated causal relations that act on it:
CDK1 (Cyclin-dependent kinase 1) down-regulates [this protein] by phosphorylation at Thr338 (GNSAAVItPFKLTTE), Thr300 (HKRSLTKtPARKSAH).
  Evidence (PMID 22101338; Homo sapiens): We report here that cdk1 phosphorylates nusap at threonine 300 and 338 in early mitosis. Phosphorylation of nusap inhibits its microtubule-binding activity in vitro and in vivo.

miR-129-5p (microRNA) destabilizes [this protein] by post transcriptional regulation.
  Evidence (PMID 39212774; Homo sapiens, HEK-293T cell): [this protein] was confirmed as a target of miR-129-5p and negatively regulated by it.

Regulated entity: NUSAP1
Identifier: Q9BXS6
Protein name: Nucleolar and spindle-associated protein 1